UPA1 (SGD:S000003515)
Organism: Saccharomyces cerevisiae S288C
Type: Gene Ontology causal activity model

Annotated activities:
- UPA1 has methyltransferase activity [sequence similarity: PMID 21858014]
- UPA1 acts in methylation [curator inference: PMID 21858014]
Other statements:
- UPA1 (located in nucleolus) [high throughput direct assay: PMID 14562095]